Pathway figure: Comparisons between phosphonocystoximic acid and hydroxynitrilaphos biosynthesis
Paper: Discovery of phosphonic acid natural products by mining the genomes of 10,000 actinomycetes. Kou-San Ju, et al. Proc Natl Acad Sci U S A. 2015 Sep 29;112(39):12175-12180. PMC4593130, Fig. 3

Caption: Comparisons between phosphonocystoximic acid and hydroxynitrilaphos biosynthesis. (A) Putative gene clusters. The majority of genes are shared between the two pathways, with some notable differences. Genes for α-ketoglutarate–dependent dioxygenase (magenta) and PnPy decarboxylase (purple) are absent from the phosphonocystoximate gene cluster, which instead contains a gene for pyridoxamine-phosphate oxidase (yellow). Half of the shared genes encoding the two pathways are inverted relative to each other. Other labeled genes putatively encode for PepM (red), mycothiol transferase (blue, outlined in red), N-hydroxylase (green), and peptidases (brown). (B) Proposed biosynthetic pathways for phosphonocystoximic acids and cyanomethylphosphonic acids. (C) Proposed biosynthetic pathway for glucosinolates, adapted from Halkier and Gershenzon (). Several intermediates in glucosinolate biosynthesis and metabolism share similarities to the compounds from these pathways. Glutathione is the source of Cys (orange) in glucosinolate biosynthesis, whereas mycothiol (orange and blue) may contribute N-acetylcysteine in phosphonocystoximic acid biosynthesis.
